A compound

Properties
- Formula: C40H56
- Exact mass: 536.4382
- Mol weight: 536.87

Reactions
- this compound + Oxygen <=> 2 Retinal (R00032, EC 1.13.11.63)
- this compound <=> Lycopene (R03823)
- gamma-Carotene <=> this compound (R03824, EC 5.5.1.19)
- this compound + 2 Reduced acceptor + 2 Oxygen <=> Echinenone + 2 Acceptor + 3 H2O (R05345, EC 1.14.99.63)
- this compound + 2 Reduced ferredoxin + H+ + Oxygen <=> beta-Cryptoxanthin + 2 Oxidized ferredoxin + H2O (R07558, EC 1.14.15.24, 1.14.13.-)
- this compound + 4 Acceptor <=> Isorenieratene + 4 Reduced acceptor (R07560, EC 1.3.99.39)
- this compound + 2 Acceptor <=> beta-Isorenieratene + 2 Reduced acceptor (R07857, EC 1.3.99.39)
- this compound <=> Strigolactone ABC-rings (R08988)
- this compound + 4 Reduced ferredoxin + 2 H+ + 2 Oxygen <=> Zeaxanthin + 4 Oxidized ferredoxin + 2 H2O (R09747, EC 1.14.15.24)
- this compound <=> 9-cis-beta-Carotene (R10282, EC 5.2.1.14)
- this compound + Oxygen <=> all-trans-10'-Apo-beta-carotenal + beta-Ionone (R10559, EC 1.13.11.71)
- this compound <=> Echinenone (R12179)

Pathways
- Retinol metabolism (map00830)
- Carotenoid biosynthesis (map00906)
- Biosynthesis of plant secondary metabolites (map01060)
- Biosynthesis of terpenoids and steroids (map01062)
- Biosynthesis of plant hormones (map01070)
- Metabolic pathways (map01100)
- Biosynthesis of secondary metabolites (map01110)
- Biosynthesis of cofactors (map01240)
- Vitamin digestion and absorption (map04977)

Modules
- Astaxanthin biosynthesis, beta-carotene => astaxanthin (M01044)
- Zeaxanthin biosynthesis, lycopene => this compound => zeaxanthin (M01045)

Classification
- Lipids > PR  Prenol lipids > PR01 Isoprenoids > PR0107 C40 isoprenoids (tetraterpenes)
- Phytochemical compounds > Terpenoids > Carotenoids and apocarotenoids > Carotenoids
- Secondary metabolites in pathway maps [br08011.html] > Biosynthetic pathways and modules of secondary metabolites

The compound described above: beta-Carotene
KEGG compound C02094
Also called: all-trans-beta-Carotene

Comment
- Same as: D03101

Cross-references
- CAS: 7235-40-7
- PubChem: 5178
- ChEBI: 17579
- LIPIDMAPS: LMPR01070001
- KNApSAcK: C00000919
- PDB-CCD: BCR[PDBj]
- J-GLOBAL: J3.095C
